Left side:
- SN-38: CHEBI:8988; formula C22H20N2O5, charge 0; SMILES CCc1c2c(nc3ccc(O)cc13)-c1cc3c(c(=O)n1C2)COC(=O)[C@]3(O)CC
- UDP-alpha-D-glucuronate [UDP-α-D-glucuronate(3−)]: CHEBI:58052; formula C15H19N2O18P2, charge -3; SMILES O=C([O-])[C@H]1O[C@H](OP(=O)([O-])OP(=O)([O-])OC[C@H]2O[C@@H](n3ccc(=O)[nH]c3=O)[C@H](O)[C@@H]2O)[C@H](O)[C@@H](O)[C@@H]1O
Right side:
- SN-38 O-beta-D-glucuronide [SN-38 O-β-D-glucuronoside(1−)]: CHEBI:149482; formula C28H27N2O11, charge -1; SMILES CCc1c2c(nc3ccc(O[C@@H]4O[C@H](C(=O)[O-])[C@@H](O)[C@H](O)[C@H]4O)cc13)-c1cc3c(c(=O)n1C2)COC(=O)[C@]3(O)CC
- UDP [UDP(3−)]: CHEBI:58223; formula C9H11N2O12P2, charge -3; SMILES O=c1ccn([C@@H]2O[C@H](COP(=O)([O-])OP(=O)([O-])[O-])[C@@H](O)[C@H]2O)c(=O)[nH]1
- H(+) [hydron]: CHEBI:15378; formula H, charge 1; SMILES [H+]
Reaction SMILES (left to right): CCC1=C2C=C(O)C=CC2=NC2=C1CN1C(=O)C3=C(C=C21)[C@@](O)(CC)C(=O)OC3.O=C1C=CN([C@@H]2O[C@H](COP(=O)([O-])OP(=O)([O-])O[C@H]3O[C@H](C(=O)[O-])[C@@H](O)[C@H](O)[C@H]3O)[C@@H](O)[C@H]2O)C(=O)N1>>CC/C1=C2\C=C(O[C@@H]3O[C@H](C(=O)[O-])[C@@H](O)[C@H](O)[C@H]3O)/C=C\C2=N\C2=C1CN1C(=O)C3=C(/C=C/21)[C@@](O)(CC)C(=O)OC3.O=C1C=CN([C@@H]2O[C@H](COP(=O)([O-])OP(=O)([O-])[O-])[C@@H](O)[C@H]2O)C(=O)N1.[H+]
Status: approved, chemically balanced.

Enzymes curated in Swiss-Prot (8 proteins, 3 organisms):
- Homo sapiens (Human): UGT1A9, UDP-glucuronosyltransferase 1A9 (O60656; physiological direction left-to-right; experimental; PMID:12181437); UGT1A1, UDP-glucuronosyltransferase 1A1 (P22309; physiological direction left-to-right; experimental; PMID:12181437, PMID:18004212); UGT1A7, UDP-glucuronosyltransferase 1A7 (Q9HAW7; physiological direction left-to-right; experimental; PMID:12181437, PMID:18004212, PMID:20610558)
- Mus musculus (Mouse): Ugt1a9, UDP-glucuronosyltransferase 1A9 (Q62452; physiological direction left-to-right; by similarity); Ugt1a1, UDP-glucuronosyltransferase 1A1 (Q63886; physiological direction left-to-right; by similarity); Ugt1a7, UDP-glucuronosyltransferase 1A7 (Q6ZQM8; physiological direction left-to-right; by similarity)
- Rattus norvegicus (Rat): Ugt1a1, UDP-glucuronosyltransferase 1A1 (Q64550; physiological direction left-to-right; by similarity); Ugt1a7, UDP-glucuronosyltransferase 1A7 (Q64633; physiological direction left-to-right; by similarity)

Literature: PMID:12181437

These participants make up RHEA:63696: SN-38 + UDP-alpha-D-glucuronate = SN-38 O-beta-D-glucuronide + UDP + H(+)
Gene Ontology function: GO:0015020 glucuronosyltransferase activity
Cross-references: KEGG R08259
Specific form of: alcohol glucuronate acceptor + UDP-alpha-D-glucuronate = a beta-D-glucuronoside + UDP + H(+) (RHEA:63692)
